Possible Homo sapiens genes, matched automatically to the figure's text: MSR1, TLR1, TLR2, TLR3, TLR4, TLR5, TLR6, TLR7, TLR8, TLR9, TLR10, CRIPTO3, ITGAM, ITGB2, C3, ERVK-3, ERVK-13, HLA-DRA, HLA-DRB1, HLA-DRB3, HLA-DRB4, HLA-DRB5

Caption: Hypothetical neuroimmune activation model leading to a vicious cycle of demyelination in metachromatic leukodystrophy (MLD). Sulfatide accumulation causes death of Schwann cells and phagocytes, and destruction of myelin in the peripheral nervous system (PNS) []. Destruction of myelin activates the third complement component (C3) by the alternative pathway [, ], possibly promoted by the disruption of Schwann cells and nerve environment [] due to sulfatide accumulation. Myelin sheaths are subsequently opsonized by C3b and C3d molecules (hypothetical), which can induce a humoral immune response and act as ‘eat-me’ signals to trigger phagocytosis via the third complement / macrophage-1 receptor (CR3/MAC-1) [], respectively. In addition, sulfatide accumulation induces the release of pro-inflammatory cytokines and activates endoneural macrophages [, ] by acting on the scavenger-receptor-AI/II (SRAI/II) []. The released pro-inflammatory cytokines act on the lipophilic receptors (eg. TLR) of endoneural macrophages to assist the phagocytosis of sulfatides and breakdown of myelin sheaths []. Macrophage cell death due to the accumulation of sulfatides (shown in purple) also results in presenting sulfatides on their HLD-DR receptors. This assists the activation of lymphocytes that are recruited and activated due to binding of sulfatides and pro-inflammatory cytokines on L-selectin []. The activation of lymphocytes in turn leads to cell death and a vicious cycle of demyelination
Paper: Peripheral neuropathy in metachromatic leukodystrophy: current status and future perspective. Shanice Beerepoot, et al. Orphanet J Rare Dis. 2019;14:240. PMC6829806, F2
Pathway figure: Hypothetical neuroimmune activation model leading to a vicious cycle of demyelination in metachromatic leukodystrophy (MLD)
